Organism: Mus musculus

Receptors in cell-cell communication lists:
- Il1rl2 (Interleukin-1 receptor-like 2): listed by ConnectomeDB2025, OmniPath ligrecextra; inferred from the human pair; inhibition; PMID 22315422, 24332029, 20959797, 20081871
- Il1rap (Interleukin-1 receptor accessory protein): listed by OmniPath ligrecextra; inhibition
- Il36a (Interleukin-36 alpha): listed by OmniPath ligrecextra
- Il36b (Interleukin-36 beta): listed by OmniPath ligrecextra
- Q3U0P4: listed by OmniPath ligrecextra

Ligand: Il36rn
Protein name: Interleukin-36 receptor antagonist protein